T-box(Met) regulon
Macrococcus caseolyticus JCSC5402, RegPrecise 3

Biological process: Amino acid metabolism
Effector: Met-tRNA
Regulator family: RF00230
Regulog: T-box(Met) - Staphylococcaceae
Regulator type: RNA regulatory element
Size: 1 genes in 1 operons
Method: comparative genomics reconstruction; positions are relative to the first gene's start codon

Regulated operons:
- metE2. Element: ACAAAGCGATAAAAA... at -380 (score 92.5). Genes: metE2 (MCCL_0261): Methionine synthase II (cobalamin-independent).
